Dimerization of procaspase-8

Organism: Homo sapiens
Source: Reactome R-HSA-69416; GO: positive regulation of endopeptidase activity (GO:0010950)

Procaspase-8 monomers undergo dimerization. The dimerization event occurs at death-inducing signaling complex (DISC) and results in a reposition of the procaspase-8 inter-subunit linker to become accessible for intermolecular processing by the associated procaspase-8 molecule [Keller N et al 2010; Oberst A et al 2010].
Evidence (PubMed): 20308068, 19851329, 12620240

Parent pathway: Ligand-dependent caspase activation

Steps (the source gives no order):

Step 1: TNF-mediated dimerization of procaspase-8
Equation: TRADD:TRAF2:RIP1:FADD:CASP8(1-479) + CASP8(1-479) => TRAF2:TRADD:RIP1:FADD:2xCASP8(1-479)
Takes place in: cytosol
Negative regulators: CLARP2 (CFLAR)
Monomeric caspase-8 zymogens undergo dimerization and subsequent conformational changes at the TRADD:TRAF2:RIP1:FADD:Capase-8 receptor complex leading to the formation of the catalytically active form of procaspase-8.
Where:
  TRADD:TRAF2:RIP1:FADD:CASP8(1-479) = complex of TRADD:TRAF2:RIPK1:FADD, CASP8(1-479)
  TRADD:TRAF2:RIPK1:FADD = complex of TRAF2:TRADD:RIPK1, 2 FADD
  TRAF2:TRADD:RIPK1 = complex of 3 TRAF2, RIPK1, 3 TRADD
  TRAF2:TRADD:RIP1:FADD:2xCASP8(1-479) = complex of TRADD:TRAF2:RIPK1:FADD, procaspase-8 dimer
  procaspase-8 dimer = complex of 2 CASP8(1-479)
Evidence (PubMed): 12887920, 18485876, 12620240
Follows, from another pathway: TRADD:TRAF2:RIP1:FADD binds pro-caspase 8 (in TNFR1-induced proapoptotic signaling)
Leads on, in another pathway, to: Caspase-8 processing in the DISC (in Ligand-dependent caspase activation)

Step 2: FAS-mediated dimerization of procaspase-8
Equation: FASL:FAS trimer:FADD:CASP8(1-479) [plasma membrane] + CASP8(1-479) [cytosol] => FASL:FAS receptor trimer:FADD:procaspase-8-dimer [plasma membrane]
Negative regulators: CLARP2 (CFLAR) [cytosol]
Monomeric caspase-8 zymogens undergo dimerization and subsequent conformational changes at the FASL:FAS Receptor Trimer:FADD:procaspase-8 receptor complex leading to the formation of the catalytically active form of procaspase-8.
Where:
  FASL:FAS trimer:FADD:CASP8(1-479) = complex of FASL:FAS Receptor Trimer:FADD, CASP8(1-479)
  FASL:FAS Receptor Trimer:FADD = complex of FASL:FAS Receptor Trimer, 2 FADD
  FASL:FAS Receptor Trimer = complex of 3 FASL:FAS Receptor monomer
  FASL:FAS Receptor monomer = complex of FASLG(1-281), FAS
  FASL:FAS receptor trimer:FADD:procaspase-8-dimer = complex of FASL:FAS Receptor Trimer:FADD, procaspase-8 dimer
Evidence (PubMed): 9721089, 19683492, 12912912
Follows, from another pathway: FASL:FAS Receptor Trimer:FADD complex binds pro-Caspase-8 (in FasL/ CD95L signaling)
Leads on, in another pathway, to: Caspase-8 processing in the DISC (in Ligand-dependent caspase activation)

Step 3: TRAIL-mediated dimerization of procaspase-8
Equation: TNFSF10:TNFRSF10A,B:FADD:CASP8(1-479) [plasma membrane] + CASP8(1-479) [cytosol] => TNFSF10:TNFRSF10A,B:FADD:2xCASP8(1-479) [plasma membrane]
Negative regulators: CLARP2 (CFLAR) [cytosol]
Monomeric caspase-8 zymogens undergo dimerization and subsequent conformational changes at the TRAIL:TRAIL receptor-2:FADD receptor complex leading to the formation of the catalytically active form of procaspase-8.
Where:
  TNFSF10:TNFRSF10A,B:FADD:CASP8(1-479) = complex of TNFSF10:TNFRSF10A,B:FADD, CASP8(1-479)
  TNFSF10:TNFRSF10A,B:FADD = complex of TNFSF10:TNFRSF10A,B Trimer, 2 FADD
  TNFSF10:TNFRSF10A,B Trimer = complex of 3 TRAIL:DR4,5
  TRAIL:DR4,5 = complex of DR4,DR5, TNFSF10
  DR4,DR5 = any of TNFRSF10A, TNFRSF10B
  TNFSF10:TNFRSF10A,B:FADD:2xCASP8(1-479) = complex of procaspase-8 dimer, TNFSF10:TNFRSF10A,B:FADD
Evidence (PubMed): 12620239, 10894160
Follows, from another pathway: TRAIL:TRAIL Receptor Trimer:FADD complex binds procaspase-8 (in TRAIL signaling)
Leads on, in another pathway, to: Caspase-8 processing in the DISC (in Ligand-dependent caspase activation)

Genes (11): CASP8, CFLAR, FADD, FAS, FASLG, RIPK1, TNFRSF10A, TNFRSF10B, TNFSF10, TRADD, TRAF2